Relations of Homo sapiens coumarin in Comparative Toxicogenomics Database, through Pathway Commons

coumarin is used to produce (2-hydroxyphenyl)acetic acid; umbelliferone [PMID 9827545, 15196988, 15579107, 15665333].